prostaglandin H2(1-) (Homo sapiens): relations recorded in Recon X
The pairs below are inferred automatically from reactions and complexes. Any citations are for those, not for the pair itself.

prostaglandin H2(1-) is produced from 12S-HHTrE [PMID 6440597, 6812567, 11097184]; arachidonate [PMID 1907252, 14511332]; malonaldehyde [PMID 6440597, 6812567, 11097184]; prostaglandin D2(1-) [PMID 9065498, 9353279]; prostaglandin E2(1-) [PMID 11847219]; prostaglandin F2alpha(1-) [PMID 7948008, 12543809]; prostaglandin I2(1-) [PMID 2120373, 2491846].
prostaglandin H2(1-) is used to produce 12S-HHTrE [PMID 6440597, 6812567, 11097184]; malonaldehyde [PMID 6440597, 6812567, 11097184]; prostaglandin D2(1-) [PMID 9065498, 9353279]; prostaglandin E2(1-) [PMID 11847219]; prostaglandin F2alpha(1-) [PMID 7948008, 12543809]; prostaglandin I2(1-) [PMID 2120373, 2491846]; thromboxane A2(1-) [PMID 2491846, 7811713, 10903770].